MNXR206534: reaction in the MetaNetX namespace

Reaction: 5-(S-L-cysteinyl)-dopaquinone (MNXM1560305) = 1,4-Benzothiazine-O-quinonimine (MNXM32341) + H2O (WATER)
Mass and charge balanced.
Compounds:
- 5-(S-L-cysteinyl)-dopaquinone (MNXM1560305; vmhM:CE1262), C12H14N2O6S, charge 0, SMILES N[C@H](CC1=CC(=O)C(=O)C(SC[C@H](N)C(=O)O)=C1)C(=O)O
- 1,4-Benzothiazine-O-quinonimine (MNXM32341; chebi:184282), C12H12N2O5S, charge 0, SMILES N[C@H](CC1=CC(=O)C2=N[C@@H](C(=O)O)CSC2=C1)C(=O)O
- H2O (WATER; mnx:WATER), H2O, charge 0, SMILES [H]O[H]

The same reaction in each source database:
- VMH RE2026C: 5-(S-L-cysteinyl)-dopaquinone => Water + h + 1,4-benzothiazine-o-quinonimine
